slc13a5a (ZFIN:ZDB-GENE-030131-4628)
GO-CAM causal activity model. Organism: Danio rerio.

Annotated activities:
- slc13a5a acts causally upstream of or within citrate transport [PMID 25617245]